Scheme of the metabolic pathway of monocrotaline (MCT)
Hepatic cytochrome P450s play a major role in monocrotaline-induced renal toxicity in mice. Jun Yao, et al. Acta Pharmacol Sin. 2014 Feb;35(2):292-300. PMC4651220, Figure 1

Scheme of the metabolic pathway of monocrotaline (MCT). MCT is mainly metabolized in three pathways. The detoxification pathways include hydrolysis by carboxylesterase to form retronecine and N-oxidation by FMO and CYP450s to form monocrotaline N-oxide (MNO). The metabolic activation of MCT occurs via dehydrogenation primarily, by CYP3A4 and CYP2B6, to form dehydromonocrotaline (DHM), which is highly active. It can react with water to form DHP and conjugate with nucleophiles to form adducts such as GSH-DHP, diGSH-DHP, and bound pyrroles.
